MNXR170757: reaction in the MetaNetX namespace

Reaction: L-cysteinyl-[protein] + NAD(+) = S-(ADP-D-ribosyl)-L-cysteinyl-[protein] + nicotinamide
Not balanced or not checked.
Compounds:
- L-cysteinyl-[protein] (MNXM1089926; rheaG:10131)
- NAD(+) (MNXM8; chebi:57540), C21H26N7O14P2, charge -1, SMILES NC(=O)C1=CC=C[N+]([C@@H]2O[C@H](COP(=O)([O-])OP(=O)([O-])OC[C@H]3O[C@@H](N4C=NC5=C4N=CN=C5N)[C@H](O)[C@@H]3O)[C@@H](O)[C@H]2O)=C1
- S-(ADP-D-ribosyl)-L-cysteinyl-[protein] (MNXM1090930; rheaG:14624)
- nicotinamide (MNXM216; chebi:17154), C6H6N2O, charge 0, SMILES NC(=O)C1=CC=CN=C1

The same reaction in each source database:
- Rhea 56612: L-cysteinyl-[protein] + NAD(+) = S-(ADP-D-ribosyl)-L-cysteinyl-[protein] + nicotinamide + H(+)
